chlorobenzilate
Danio rerio, Comparative Toxicogenomics Database, MeSH C004659

Interactions in context:
- chlorobenzilate inhibits the reaction [[6-fluorotestosterone co-treated with Norgestrel] binds to and results in increased activity of AR protein] (PMID 33049310)
- chlorobenzilate binds to and results in increased activity of ESR2B protein (PMID 33049310)
- chlorobenzilate binds to and results in increased activity of PPARG protein (PMID 33049310)
